N-(dodecanoyl)-sphinganine + H2O = dodecanoate + sphinganine
Rhea reaction RHEA:45448

Left side:
- N-(dodecanoyl)-sphinganine [N-dodecanoylsphinganine]: CHEBI:85261; formula C30H61NO3, charge 0; SMILES CCCCCCCCCCCCCCC[C@@H](O)[C@H](CO)NC(=O)CCCCCCCCCCC
- H2O [water]: CHEBI:15377; formula H2O, charge 0; SMILES O
Right side:
- dodecanoate: CHEBI:18262; formula C12H23O2, charge -1; SMILES CCCCCCCCCCCC(=O)[O-]
- sphinganine [sphinganine(1+)]: CHEBI:57817; formula C18H40NO2, charge 1; SMILES CCCCCCCCCCCCCCC[C@@H](O)[C@@H]([NH3+])CO
Reaction SMILES (left to right): CCCCCCCCCCCCCCC[C@@H](O)[C@H](CO)NC(=O)CCCCCCCCCCC.[H]O[H]>>CCCCCCCCCCCC(=O)[O-].CCCCCCCCCCCCCCC[C@@H](O)[C@@H]([NH3+])CO
Status: approved, chemically balanced.
Specific form of: an N-acylsphinganine + H2O = sphinganine + a fatty acid (RHEA:33551)

Enzymes curated in Swiss-Prot (8 proteins, 8 organisms):
- Homo sapiens (Human): ASAH1, Acid ceramidase (Q13510; physiological direction right-to-left; experimental; PMID:12764132)
- Balaenoptera acutorostrata scammoni (North Pacific minke whale) (Balaenoptera davidsoni): ASAH1, Acid ceramidase (A0A383ZFX3; physiological direction right-to-left; by similarity)
- Bos taurus (Bovine): ASAH1, Acid ceramidase (Q17QB3; physiological direction right-to-left; by similarity)
- Heterocephalus glaber (Naked mole rat): ASAH1, Acid ceramidase (A0A0P6JG37; by similarity)
- Macaca fascicularis (Crab-eating macaque) (Cynomolgus monkey): ASAH1, Acid ceramidase (Q60HH4; physiological direction right-to-left; by similarity)
- Mus musculus (Mouse): Asah1, Acid ceramidase (Q9WV54; physiological direction right-to-left; by similarity)
- Pan troglodytes (Chimpanzee): ASAH1, Acid ceramidase (A5A6P2; physiological direction right-to-left; by similarity)
- Rattus norvegicus (Rat): Asah1, Acid ceramidase (Q6P7S1; physiological direction right-to-left; by similarity)

Literature: PMID:12764132
